Flutamide
Xenopus laevis, Comparative Toxicogenomics Database, MeSH D005485

Flutamide results in increased expression of mRNA:
- CYP19A1B (PMID 20417212)

Interactions in context:
- Flutamide inhibits the reaction [[6-fluorotestosterone co-treated with Norgestrel] binds to and results in increased activity of AR.L protein] (PMID 33049310)
- Flutamide binds to and results in increased activity of ESR1.L protein (PMID 33049310)
- Flutamide binds to and results in increased activity of ESR2.L protein (PMID 33049310)
- Flutamide binds to and results in increased activity of THRA.L protein (PMID 33049310)

Effects on cell and tissue processes:
- [Flutamide co-treated with phenoxyethanol] inhibits the reaction [Androstenedione results in increased oocyte maturation], in Oocytes (PMID 29205417)
- Flutamide inhibits the reaction [Androgens affects positive regulation of oocyte maturation], in Oocytes (PMID 24362045)
